Complex: High-throughput cluster 375
Organism: Saccharomyces cerevisiae S288C
Source: YHTP2008, clusters from affinity purification and mass spectrometry

Subunits:
1. RFM1
2. SUM1

Related known complex: Sum1p-Rfm1p-Hst1p complex